TRAV3: pathway-derived functional interactions
Reactome functional interaction network. Organism: Homo sapiens.

TRAV3 acts on [activation, same complex, shared input] CBL.
TRAV3 acts on [activation, same reaction] GRAP2, ITK, LAT, LCP2, VAV1.
TRAV3 acts on [activation] CSK, DBNL, FYB1, IL2, IL2RA, IL2RB, IL2RG, JUN, MAP4K1, PAG1, PRKCQ, SHC1.
TRAV3 acts on and is acted on by [activation, same reaction] CD28, CD80, CD86.
TRAV3 acts on and is acted on by [activation] PTPN6.
TRAV3 acts on and is inhibited (-) by [activation, inhibition, same complex, same reaction, shared input] JAK2.
TRAV3 acts on and is inhibited (-) by [activation, inhibition, same reaction] IL12A, IL12B, IL12RB1, IL12RB2, TYK2.
TRAV3 acts on and is inhibited (-) by [activation, inhibition] PTPN11.
TRAV3 is acted on by [activation] GNB1, GNG2, PTPRC.
TRAV3 is functionally linked, without direction, to [same complex, same reaction, shared input] FYN.
TRAV3 is functionally linked, without direction, to [same complex, shared input] B2M, CD4, CD8A, CD8B, HLA-A, HLA-DRA, HLA-DRB1, LCK, SH3BP2, SLA2, ZAP70.
TRAV3 is functionally linked, without direction, to [same complex] CD247, CD3D, CD3E, CD3G, TRB.
TRAV3 is functionally linked, without direction, to [same reaction] MAPK8, STAT4, TBX21.
TRAV3 is inhibited by (-) [inhibition] GNAI1, GNAI2, GNAI3, GNAO1, GNAZ, RGS1.